Breast cancer metastasis to brain results in recruitment and activation of microglia through annexin-A1/formyl peptide receptor signaling
Breast cancer metastasis to brain results in recruitment and activation of microglia through annexin-A1/formyl peptide receptor signaling. Sok Lin Foo, et al. Breast Cancer Res. 2022;24:25. PMC8985313, F8

ANXA1-FPR-STAT3 and ERK1/2-STAT1 signaling in breast cancer to brain metastasis. ANXA1 is involved in an autocrine/paracrine signaling network between metastatic mammary cancer cells and microglial cells. Exogenous ANXA1 from tumors (red) or microglia (green) promotes microglial migration via regulation of the expression of several pro-inflammatory and anti-inflammatory genes, and this in turn, benefits cancer migration through its immune-modulatory effects on microglial cells via formyl-peptide receptors (FPRs) 1 and 2. Meanwhile, the endogenous ANXA1 expression (yellow) was triggered simultaneously in microglia, leading to enhanced activation of STAT3 induced by activated FPRs, and thus antagonizes the anti-tumorigenic ERK1/2-STAT1 pathway

Possible Homo sapiens genes, matched automatically to the figure's text: FPR1, FPR2, ANXA1, STAT3, STAT1
